alpha-galactoside transport system permease protein
KEGG ortholog K25098
Symbol: agpC

Functional classification:
  KEGG Orthology (KO) > Brite Hierarchies > Protein families: signaling and cellular processes > Transporters
  Transporters > ABC transporters, prokaryotic type > Saccharide, polyol, and lipid transporters > Alpha-galactoside transporter

Cross-references:
  COG: COG1173
  TC: 3.A.1.5.7

References:
  Gage DJ and Long SR. alpha-Galactoside uptake in Rhizobium meliloti: isolation and characterization of agpA, a gene encoding a periplasmic binding protein required for melibiose and raffinose utilization. J Bacteriol 180:5739-48 (1998) PMID:9791127
